MNXR138826: Sucrose glucohydrolase (glc-B)

Reaction: sucrose + H2O = beta-D-glucose + Beta-D-fructose
Not balanced or not checked.

The same reaction in each source database:
- BiGG SGHB (Sucrose glucohydrolase (glc-B)): Beta-D-fructose + D-Glucose = H2O H2O + Sucrose C12H22O11
